methylsalicylate biosynthesis (MetaCyc pathway; reactions matched in BKMS-react)

1. S-adenosyl-L-methionine + salicylate = S-adenosyl-L-homocysteine + methyl salicylate
   enzyme: benzoate O-methyltransferase (EC 2.1.1.273) [Arabidopsis thaliana BSMT1]; salicylate 1-O-methyltransferase (EC 2.1.1.274) [Arabidopsis thaliana BSMT1]
   note: natural substrates
   ids: MetaCyc RXN-6723; SABIO-RK 16097; BRENDA BR50620
Gene names in square brackets are Swiss-Prot proteins with that EC number.